Organism: Rattus norvegicus
Source: UbiBrowser, known E3 ligase substrates

Substrates (1):
- Grk2 (G protein-coupled receptor kinase 2): PMID 30915659

E3 family: RING
E3 ubiquitin ligase: Mdm2 (MDM2 proto-oncogene)
